Cleavage of the damaged pyrimidine

Organism: Homo sapiens
Source: Reactome R-HSA-110329; GO: depyrimidination (GO:0045008)

Damaged pyrimidines are cleaved by pyrimide-specific glycosylases (Lindahl and Wood 1999).
Evidence (PubMed): 10583946

Part of: Depyrimidination

Steps (the source gives no order):

Reaction 1: Cleavage of 5-hydroxyluracil by UNG glycosylase
Equation: UNG-1:5-OHU-dsDNA => UNG-1:AP-dsDNA + 5-OHU
Takes place in: nucleoplasm
Catalyst: UNG-1:5-OHU-dsDNA, uracil DNA N-glycosylase activity (active unit: UNG-1) (EC 3.2.2.27)
UNG, a DNA uracil glycosylase, cleaves 5-hydroxyuracil, generated by cytosine oxidation, from the DNA phosphate backbone, creating an apurinic/apyrimidinic (AP) site in the DNA (Dizdaroglu et al. 1996).
Where:
  UNG-1:5-OHU-dsDNA = complex of UNG-1, 5-OHU-dsDNA
  UNG-1:AP-dsDNA = complex of AP-dsDNA, UNG-1
  5-OHU = 5-hydroxyuracil
Evidence (PubMed): 8602352
Follows, from another pathway: UNG glycosylase mediated recognition and binding of a 5-hydroxyuracil opposite to a guanine (in Recognition and association of DNA glycosylase with site containing an affected pyrimidine)
Leads on, in another pathway, to: Displacement of UNG glycosylase by APEX1 at the AP site (in Displacement of DNA glycosylase by APEX1)

Reaction 2: Cleavage of uracil by SMUG1 glycosylase
Equation: SMUG1:Ura-DNA => Ura + SMUG1:AP-DNA
Takes place in: nucleoplasm
Catalyst: SMUG1:Ura-DNA, single-strand selective uracil DNA N-glycosylase activity (active unit: SMUG1) (EC 3.2.2)
SMUG1 is a single-strand selective monofunctional uracil DNA glycosylase that cleaves uracil from the sugar phosphate backbone of DNA. SMUG1 has the highest preference for uracil in single strand DNA, followed by A:U and then G:U pairs in double strand DNA (Haushalter et al. 1999, Masaoka et al. 2003).
Where:
  SMUG1:Ura-DNA = complex of SMUG1, Ura-DNA
  Ura-DNA = any of Ura-ssDNA, (Ura:Gua)-dsDNA, (Ura:Ade)-dsDNA
  Ura = uracil
  SMUG1:AP-DNA = complex of SMUG1, AP-DNA
  AP-DNA = any of AP-dsDNA, AP-ssDNA
Evidence (PubMed): 12718543, 10074426
Follows, from another pathway: SMUG1 glycosylase mediated recognition and binding of uracil in DNA (in Recognition and association of DNA glycosylase with site containing an affected pyrimidine)
Leads on, in another pathway, to: Displacement of SMUG1 glycosylase by APEX1 at the AP site (in Displacement of DNA glycosylase by APEX1)

Reaction 3: NEIL2 cleaves 5-OHU from damaged DNA
Equation: NEIL2:5-OHU-dsDNA => NEIL2:AP-dsDNA + 5-OHU
Takes place in: nucleoplasm
Catalyst: NEIL2:5-OHU-dsDNA, DNA N-glycosylase activity (active unit: NEIL2) (EC 3.2.2)
NEIL2 acts as a DNA glycosylase to cleave 5'-hydroxyuracil from damaged DNA, producing an AP (apurinic/apyrimidinic) site (Hazra et al. 2002).
Where:
  NEIL2:5-OHU-dsDNA = complex of NEIL2, 5-OHU-dsDNA
  NEIL2:AP-dsDNA = complex of AP-dsDNA, NEIL2
Evidence (PubMed): 12097317
Follows, from another pathway: NEIL2 recognizes and binds 5-OHU-dsDNA (in Recognition and association of DNA glycosylase with site containing an affected pyrimidine)
Leads on, in another pathway, to: NEIL1,NEIL2 incises DNA strand 5' to the AP site (in APEX1-Independent Resolution of AP Sites via the Single Nucleotide Replacement Pathway)

Reaction 4: Cleavage of uracil by UNG glycosylase
Equation: UNG-1:uracil complex => UNG-1:AP-dsDNA + Ura
Takes place in: nucleoplasm
Catalyst: UNG-1:uracil complex, uracil DNA N-glycosylase activity (active unit: UNG-1) (EC 3.2.2.27)
UNG, a DNA uracil glycosylase, excises the uracil base generated when a DNA damaging agent deaminates cytosine (creating a U:G base pair) or when dUMP is misincorporated during DNA synthesis (creating a U:A base pair). UNG scans the DNA for damage by kinking and compressing the DNA phosphate backbone with a serine-proline pinch, which causes uracil to flip out at the phosphate-sugar junction into the recognition pocket of the UNG. The subsequent excision of uracil creates an apurinic/apyrimidinic (AP) site in the DNA (Parikh et al. 1998).
Where:
  UNG-1:uracil complex = complex of UNG-1, (Ura:Gua)-dsDNA
Evidence (PubMed): 9724657
Follows, from another pathway: UNG glycosylase mediated recognition and binding of an uracil opposite to a guanine (in Recognition and association of DNA glycosylase with site containing an affected pyrimidine)
Leads on, in another pathway, to: Displacement of UNG glycosylase by APEX1 at the AP site (in Displacement of DNA glycosylase by APEX1)

Reaction 5: Cleavage of formamidopyrimidine (FapyA) by NTHL1 glycosylase
Equation: NTHL1:FapyA-dsDNA => FapyA + NTHL1:AP-dsDNA
Takes place in: nucleoplasm
Catalyst: NTHL1:FapyA-dsDNA, oxidized purine nucleobase lesion DNA N-glycosylase activity (active unit: NTHL1) (EC 3.2.2.23)
NTHL1 (hNTH1; endonuclease III-like protein 1) acts as a FapyA DNA glycosylase to cleave FapyA (4,6-diamino-5-formamidopyrimidine), an imidazole ring-opened adenine derivative formed during oxidative stress (Evans et al. 2004), from the DNA sugar phosphate backbone, creating an apurinic/apyrimidinic (AP) site (Luna et al. 2000, Hu et al. 2005). After the AP site is created, NTHL1 can act as a beta lyase to cleave the DNA strand 5' to the AP site (Ikeda et al. 1998).
Where:
  NTHL1:FapyA-dsDNA = complex of FapyG-dsDNA, NTHL1
  FapyA = 4,6-diamino-5-formamidopyrimidine
  NTHL1:AP-dsDNA = complex of AP-dsDNA, NTHL1
Evidence (PubMed): 9705289, 16221681, 15341901, 10882850
Follows, from another pathway: NTHL1 glycosylase mediated recognition and binding of formamidopyrimidine (FapyA) (in Recognition and association of DNA glycosylase with site containing an affected pyrimidine)
Leads on, in another pathway, to: Displacement of NTHL1 glycosylase by APEX1 at the AP site (in Displacement of DNA glycosylase by APEX1)

Reaction 6: Cleavage of uracil by TDG glycosylase
Equation: TDG:uracil complex => Ura + TDG:AP-dsDNA
Takes place in: nucleoplasm
Catalyst: TDG:uracil complex, DNA N-glycosylase activity (active unit: TDG) (EC 3.2.2)
TDG is a G/T mismatch-specific thymine DNA glycosylase that cleaves uracil mispaired with guanine as a consequence of cytosine deamination, leaving an apurinic/apyrimidinic (AP) site in the DNA (Neddermann and Jiricny 1993, Hashimoto et al. 2012).
Where:
  TDG:uracil complex = complex of TDG, (Ura:Gua)-dsDNA
  TDG:AP-dsDNA = complex of AP-dsDNA, TDG
Evidence (PubMed): 22962365, 8407958
Follows, from another pathway: TDG glycosylase mediated recognition and binding of an uracil opposite to a guanine (in Recognition and association of DNA glycosylase with site containing an affected pyrimidine)
Leads on, in another pathway, to: Displacement of TDG glycosylase by APEX1 at the AP site (in Displacement of DNA glycosylase by APEX1)

Reaction 7: NEIL1 cleaves FapyA from damaged DNA
Equation: NEIL1:FapyA-dsDNA => FapyA + NEIL1:AP-dsDNA
Takes place in: nucleoplasm
Catalyst: NEIL1:FapyA-dsDNA, DNA N-glycosylase activity (active unit: NEIL1) (EC 3.2.2)
NEIL1 acts as a DNA glycosylase to remove FapyA from damaged DNA, producing an AP (apurinic/apyrimidinic) site (Hazra et al. 2002).
Where:
  NEIL1:FapyA-dsDNA = complex of NEIL1, FapyA-dsDNA
  NEIL1:AP-dsDNA = complex of NEIL1, AP-dsDNA
Evidence (PubMed): 11904416
Follows, from another pathway: NEIL1 recognizes and binds FapyA-dsDNA (in Recognition and association of DNA glycosylase with site containing an affected pyrimidine)
Leads on, in another pathway, to: NEIL1,NEIL2 incises DNA strand 5' to the AP site (in APEX1-Independent Resolution of AP Sites via the Single Nucleotide Replacement Pathway)

Reaction 8: Cleavage of dihydrouracil by NTHL1 glycosylase
Equation: NTHL1:DHU-dsDNA => NTHL1:AP-dsDNA + DHU
Takes place in: nucleoplasm
Catalyst: NTHL1:DHU-dsDNA, oxidized pyrimidine nucleobase lesion DNA N-glycosylase activity (active unit: NTHL1)
NTHL1 (hNTH1; endonuclease III-like protein 1) acts as a DNA glycosylase to cleave 5,6-dihydrouracil, formed by deamination of cytosine with partial saturation of the pyrimidine ring (Dizdaroglu et al. 1993), from the DNA sugar-phosphate backbone, and leaves an apurinic/apyrimidinic (AP) site. After the AP site is created, NTHL1 acts as a beta lyase to cleave the DNA strand 5' to the AP site (Ikeda et al. 1998).
Where:
  NTHL1:DHU-dsDNA = complex of DHU-dsDNA, NTHL1
  DHU = 5,6-dihydrouracil
Evidence (PubMed): 9705289, 8218289
Follows, from another pathway: NTHL1 glycosylase mediated recognition and binding of dihydrouracil (in Recognition and association of DNA glycosylase with site containing an affected pyrimidine)
Leads on, in another pathway, to: Displacement of NTHL1 glycosylase by APEX1 at the AP site (in Displacement of DNA glycosylase by APEX1)

Reaction 9: Cleavage of uracil by MBD4 glycosylase
Equation: MBD4:CpG(U:G)-dsDNA => MBD4:CpG(AP)-dsDNA + Ura
Takes place in: nucleoplasm
Catalyst: MBD4:CpG(U:G)-dsDNA, DNA N-glycosylase activity (active unit: MBD4) (EC 3.2.2)
MBD4 (MED1; methyl-CpG-binding domain protein 4) cleaves uracil mispaired with guanine at non-methylated CpG islands, leaving an apurinic/apyrimidinic (AP) DNA site (Petronzelli et al. 2000).
Where:
  MBD4:CpG(U:G)-dsDNA = complex of MBD4, CpG(U:G)-dsDNA
  MBD4:CpG(AP)-dsDNA = complex of AP-dsDNA, MBD4
Evidence (PubMed): 11056019
Follows, from another pathway: MBD4 glycosylase mediated recognition and binding of an uracil opposite to a guanine at CpG sequences (in Recognition and association of DNA glycosylase with site containing an affected pyrimidine)
Leads on, in another pathway, to: Displacement of MBD4 glycosylase by APEX1 at the AP site (in Displacement of DNA glycosylase by APEX1)

Reaction 10: Cleavage of thymine by MBD4 glycosylase
Equation: MBD4:CpG(T:G)-dsDNA => MBD4:CpG(AP)-dsDNA + Thy
Takes place in: nucleoplasm
Catalyst: MBD4:CpG(T:G)-dsDNA, DNA N-glycosylase activity (active unit: MBD4) (EC 3.2.2)
MBD4 (MED1; methyl-CpG-binding domain protein 4) cleaves thymine mispaired with guanine at CpG islands, which is a consequence of the oxidative deamination of 5-methylcytosine (Petronzelli et al. 2000). The MBD4 catalytic site is located at the C-terminus (Wu et al. 2003). MBD4 may be involved in the maintenance of genomic stability and active DNA demethylation.
Where:
  MBD4:CpG(T:G)-dsDNA = complex of CpG(T:G)-dsDNA, MBD4
  Thy = thymine
Evidence (PubMed): 10930409, 12456671
Follows, from another pathway: MBD4 glycosylase mediated recognition and binding of a thymine opposite to a guanine at CpG sequences (in Recognition and association of DNA glycosylase with site containing an affected pyrimidine)
Leads on, in another pathway, to: Displacement of MBD4 glycosylase by APEX1 at the AP site (in Displacement of DNA glycosylase by APEX1)

Reaction 11: Cleavage of ethenocytosine by TDG glycosylase
Equation: TDG:EtCYT-dsDNA => EtCYT + TDG:AP-dsDNA
Takes place in: nucleoplasm
Catalyst: TDG:EtCYT-dsDNA, DNA N-glycosylase activity (active unit: TDG) (EC 3.2.2)
TDG, a G/T mismatch-specific DNA glycosylase, cleaves ethenocytosine mispaired with guanine, leaving an apurinic/apyrimidinic (AP) site in the DNA (Hang et al. 1998).
Where:
  TDG:EtCYT-dsDNA = complex of EtCYT-dsDNA, TDG
  EtCYT = 3,N(4)-ethenocytosine
Evidence (PubMed): 9811839
Follows, from another pathway: TDG glycosylase mediated recognition and binding of an ethenocytosine (in Recognition and association of DNA glycosylase with site containing an affected pyrimidine)
Leads on, in another pathway, to: Displacement of TDG glycosylase by APEX1 at the AP site (in Displacement of DNA glycosylase by APEX1)

Reaction 12: Cleavage of thymine glycol by NTHL1 glycosylase
Equation: NTHL1:Tg-dsDNA => NTHL1:AP-dsDNA + Tg
Takes place in: nucleoplasm
Catalyst: NTHL1:Tg-dsDNA, oxidized pyrimidine nucleobase lesion DNA N-glycosylase activity (active unit: NTHL1)
NTHL1 (hNTH1; endonuclease III-like protein 1) cleaves oxidized thymine in the form of thymine glycol from DNA sugar-phosphate backbone and acts as a beta lyase to cleave the DNA sugar-phosphate backbone 5' to the apurinic/apyrimidinic (AP) site generated in the glycolysis step (Ikeda et al. 1998, Dizdaroglu et al. 1999, Miyabe et al. 2002).
Where:
  NTHL1:Tg-dsDNA = complex of Tg-dsDNA, NTHL1
  Tg = thymine glycol
Evidence (PubMed): 9705289, 9890904, 12140329
Follows, from another pathway: NTHL1 glycosylase mediated recognition and binding of thymine glycol (in Recognition and association of DNA glycosylase with site containing an affected pyrimidine)
Leads on, in another pathway, to: Displacement of NTHL1 glycosylase by APEX1 at the AP site (in Displacement of DNA glycosylase by APEX1)

Reaction 13: NEIL1 cleaves FapyG from damaged DNA
Equation: NEIL1:FapyG-dsDNA => FapyG + NEIL1:AP-dsDNA
Takes place in: nucleoplasm
Catalyst: NEIL1:FapyG-dsDNA, DNA N-glycosylase activity (active unit: NEIL1) (EC 3.2.2)
NEIL1 acts as a DNA glycosylase to remove FapyG from damaged DNA, producing an AP (apurinic/apyrimidinic) site (Hazra et al. 2002).
Where:
  NEIL1:FapyG-dsDNA = complex of NEIL1, FapyG-dsDNA
  FapyG = 2,6-diamino-5-formamido-4-hydroxypyrimidine
Evidence (PubMed): 11904416
Follows, from another pathway: NEIL1 recognizes and binds FapyG-dsDNA (in Recognition and association of DNA glycosylase with site containing an affected pyrimidine)
Leads on, in another pathway, to: NEIL1,NEIL2 incises DNA strand 5' to the AP site (in APEX1-Independent Resolution of AP Sites via the Single Nucleotide Replacement Pathway)

Reaction 14: NEIL3 cleaves thymine glycol from telomeric DNA
Equation: NEIL3:Tg-Telomeric DNA:Shelterin => Tg + NEIL3:AP-Telomeric DNA:Shelterin
Takes place in: nucleoplasm
Catalyst: NEIL3:Tg-Telomeric DNA:Shelterin, DNA N-glycosylase activity (active unit: NEIL3) (EC 3.2.2)
NEIL3 cleaves oxidatively damaged thymine in the form of thymine glycol (Tg) from telomeric DNA, producing an abasic (AP) site (Zhou et al. 2013). NEIL3 prefers Tg damages in telomeric DNA over random sequences.
Where:
  NEIL3:Tg-Telomeric DNA:Shelterin = complex of NEIL3, Tg-Telomeric DNA:Shelterin
  Tg-Telomeric DNA:Shelterin = complex of Shelterin complex, Tg-Telomeric DNA, POT1, Nucleosome (H3.1t)
  Shelterin complex = complex of TINF2, ACD, TERF1 homodimer, POT1, 2 TERF2IP, TERF2 homodimer
  TERF1 homodimer = complex of 2 TERF1
  TERF2 homodimer = complex of 2 TERF2
  Tg-Telomeric DNA = complex of ligated C-strand Okazaki fragment, Tg-Telomeric G-strand
  Nucleosome (H3.1t) = complex of 2 HIST1H4 (H4C1), 2 Histone H2B, 2 HIST3H3 (H3-4), 2 Histone H2A
  Histone H2B = any of HIST1H2BK, HIST3H2BB, HIST1H2BA (H2BC1), HIST1H2BC (H2BC4), HIST1H2BD (H2BC5), HIST1H2BL, HIST1H2BN, HIST1H2BM, HIST1H2BB (H2BC3), HIST1H2BH (H2BC9), HIST1H2BO, HIST2H2BE, HIST1H2BJ, H2BFS (H2BC12L)
  Histone H2A = any of Histone H2A-Bbd (H2AB1), HIST1H2AB (H2AC4), HIST1H2AJ, HIST1H2AD (H2AC7), HIST1H2AC (H2AC6), HIST2H2AA3, HIST2H2AC, H2AFJ (H2AJ), H2AFV (H2AZ2), H2AFX (H2AX)
  NEIL3:AP-Telomeric DNA:Shelterin = complex of AP-Telomeric DNA:Shelterin, NEIL3
  AP-Telomeric DNA:Shelterin = complex of Shelterin complex, AP-Telomeric DNA, POT1, Nucleosome (H3.1t)
  AP-Telomeric DNA = complex of ligated C-strand Okazaki fragment, AP-Telomeric G-strand
Evidence (PubMed): 23926102
Follows, from another pathway: NEIL3 recognizes and binds to thymine glycol in telomeric DNA (in Recognition and association of DNA glycosylase with site containing an affected pyrimidine)

Reaction 15: NEIL3 cleaves thymine glycol
Equation: NEIL3:Tg-DNA => NEIL3:AP-DNA + Tg
Takes place in: nucleoplasm
Catalyst: NEIL3:Tg-DNA, DNA N-glycosylase activity (active unit: NEIL3) (EC 3.2.2)
NEIL3 cleaves oxidatively damaged thymine in the form of thymine glycol (Tg) with a preference for single strand DNA (ssDNA) over double strand DNA (dsDNA), producing an abasic (AP) site (Liu et al. 2010, Zhou et al. 2013).
Where:
  NEIL3:Tg-DNA = complex of NEIL3, Tg-DNA
  Tg-DNA = any of Tg-dsDNA, Tg-ssDNA
  NEIL3:AP-DNA = complex of NEIL3, AP-DNA
Evidence (PubMed): 20185759, 23926102
Follows, from another pathway: NEIL3 recognizes and binds to thymine glycol (in Recognition and association of DNA glycosylase with site containing an affected pyrimidine)

Reaction 16: Excision of FapyG by OGG1 glycosylase
Equation: OGG1:FapyG-dsDNA => FapyG + OGG1:AP-dsDNA
Takes place in: nucleoplasm
Catalyst: OGG1:FapyG-dsDNA, oxidized purine nucleobase lesion DNA N-glycosylase activity (active unit: OGG1) (EC 3.2.2.23)
OGG1 acts as an N-glycosylase and a DNA beta-lyase to excise 2,6-diamino-4-hydroxy-5-formamidopyrimidine (FapyG), a one electron reduction product of guanine, from the DNA and to nickk the sugar-phosphate backbone 5' to the created apurinic/apyrimidinic (AP) site (Hu et al. 2005).
Where:
  OGG1:FapyG-dsDNA = complex of FapyG-dsDNA, OGG1
  OGG1:AP-dsDNA = complex of AP-dsDNA, OGG1
Evidence (PubMed): 16221681
Follows, from another pathway: OGG1 glycosylase mediated recognition and binding of a formamidopyrimidine (FapyG) (in Recognition and association of DNA glycosylase with site containing an affected pyrimidine)
Leads on, in another pathway, to: NEIL1,NEIL2 displace OGG1 from AP-dsDNA (in APEX1-Independent Resolution of AP Sites via the Single Nucleotide Replacement Pathway); Displacement of OGG1 glycosylase by APEX1 at the AP site (in Displacement of DNA glycosylase by APEX1)

Reaction 17: NEIL1 cleaves DHU from damaged DNA
Equation: NEIL1:DHU-dsDNA => NEIL1:AP-dsDNA + DHU
Takes place in: nucleoplasm
Catalyst: NEIL1:DHU-dsDNA, DNA N-glycosylase activity (active unit: NEIL1) (EC 3.2.2)
NEIL1 acts as a DNA glycosylase to remove dihydrouracil (DHU) from damaged DNA (Hazra et al. 2002).
Where:
  NEIL1:DHU-dsDNA = complex of NEIL1, DHU-dsDNA
Evidence (PubMed): 11904416
Follows, from another pathway: NEIL1 recognizes and binds DHU-dsDNA (in Recognition and association of DNA glycosylase with site containing an affected pyrimidine)
Leads on, in another pathway, to: NEIL1,NEIL2 incises DNA strand 5' to the AP site (in APEX1-Independent Resolution of AP Sites via the Single Nucleotide Replacement Pathway)

Reaction 18: NEIL1 cleaves thymine glycol from damaged DNA
Equation: NEIL1:Tg-dsDNA => NEIL1:AP-dsDNA + Tg
Takes place in: nucleoplasm
Catalyst: NEIL1:Tg-dsDNA, DNA N-glycosylase activity (active unit: NEIL1) (EC 3.2.2)
NEIL1 cleaves thymine glycol from damaged DNA, creating an abasic (AP) site (Zhu et al. 2016).
Where:
  NEIL1:Tg-dsDNA = complex of NEIL1, Tg-dsDNA
Evidence (PubMed): 27354518
Follows, from another pathway: NEIL1 recognizes and binds thymine glycol (in Recognition and association of DNA glycosylase with site containing an affected pyrimidine)

Reaction 19: Cleavage of thymine by TDG glycosylase
Equation: TDG:(T:G)-dsDNA => Thy + TDG:AP-dsDNA
Takes place in: nucleoplasm
Catalyst: TDG:(T:G)-dsDNA, DNA N-glycosylase activity (active unit: TDG) (EC 3.2.2)
TDG, a G/T mismatch-specific thymine DNA glycosylase, cleaves thymine, generated through 5-methylcytosine deamination and mispaired with guanine, from the DNA sugar-phosphate backbone, leaving an apurinic/apyrimidinic (AP) site (Neddermann and Jiricny 1993, Neddermann et al. 1996).
Where:
  TDG:(T:G)-dsDNA = complex of TDG, (T:G)-dsDNA
Evidence (PubMed): 8662714, 8407958
Follows, from another pathway: TDG glycosylase mediated recognition and binding of a thymine opposite to a guanine (in Recognition and association of DNA glycosylase with site containing an affected pyrimidine)
Leads on, in another pathway, to: Displacement of TDG glycosylase by APEX1 at the AP site (in Displacement of DNA glycosylase by APEX1)

Reaction 20: Cleavage of cytosine glycol by NTHL1 glycosylase
Equation: NTHL1:Cg-dsDNA => Cg + NTHL1:AP-dsDNA
Takes place in: nucleoplasm
Catalyst: NTHL1:Cg-dsDNA, oxidized pyrimidine nucleobase lesion DNA N-glycosylase activity (active unit: NTHL1)
NTHL1 (hNTH1; endonuclease III-like protein 1) acts as a DNA glycosylase to cleave cytosine glycol (5,6-dihydroxycytosine), a product of cytosine oxidation, from the DNA sugar-phosphate backbone, creating an apurinic/apyrimidinic (AP) site (Dizdaroglu et al. 1999). After the AP site is created, NTHL1 can act as a beta lyase to cleave the DNA strand 5' to the AP site (Ikeda et al. 1998).
Where:
  NTHL1:Cg-dsDNA = complex of NTHL1, Cg-dsDNA
  Cg = cytosine glycol
Evidence (PubMed): 9705289, 9890904
Follows, from another pathway: NTHL1 glycosylase mediated recognition and binding of cytosine glycol (in Recognition and association of DNA glycosylase with site containing an affected pyrimidine)
Leads on, in another pathway, to: Displacement of NTHL1 glycosylase by APEX1 at the AP site (in Displacement of DNA glycosylase by APEX1)

Members (41): ACD, H2AB1, H2AC14, H2AC18, H2AC20, H2AC4, H2AC6, H2AC7, H2AJ, H2AX, H2AZ2, H2BC1, H2BC11, H2BC12, H2BC12L, H2BC13, H2BC14, H2BC15, H2BC17, H2BC21, H2BC26, H2BC3, H2BC4, H2BC5, H2BC9, H3-4, H4C1, MBD4, NEIL1, NEIL2, NEIL3, NTHL1, OGG1, POT1, SMUG1, TDG, TERF1, TERF2, TERF2IP, TINF2, UNG